EC 5.1.99.4: alpha-methylacyl-CoA racemase (BRENDA) (part 3 of 3)
Reaction: (2S)-2-methylacyl-CoA = (2R)-2-methylacyl-CoA

Source tissue (continued):
- sebaceous gland (samples of normal adult glands as well as cases of sebaceous hyperplasia, sebaceous adenoma, and basal cell carcinoma with sebaceous differentiation and extraocular sebaceous carcinoma); Homo sapiens [Halsey 2010]
- skin fibroblast; Homo sapiens [Schmitz 1995]
- small cell carcinoma cell (patients with AMACR-positive SCLC show a better survival rate); Homo sapiens [Shilo 2007]
- spleen (weak); Homo sapiens [Van Veldhoven 1997]
- squamous cell carcinoma cell; Homo sapiens [Shilo 2007]
- stomach; Homo sapiens [Annenkov 2012]
- stomach (adenocarcinoma, dysplasia and non-neoplastic epithelium of the stomach, expression analysis, overview); Homo sapiens [Lee 2006]
- telencephalon (weak); Homo sapiens [Van Veldhoven 1997]
- testis (weak); Homo sapiens [Van Veldhoven 1997]
- thymus (weak); Homo sapiens [Van Veldhoven 1997]

Variants:
- C297A (mutant with 6.2% relative enzyme activity); Mycobacterium tuberculosis [Savolainen 2005]
- D127A (mutant with 21.6% relative enzyme activity); Mycobacterium tuberculosis [Savolainen 2005]
- D156A (mutant with 17.6% relative enzyme activity); Mycobacterium tuberculosis [Savolainen 2005]
- D185A (mutant with 68.5% relative enzyme activity); Mycobacterium tuberculosis [Savolainen 2005]
- D190A (mutant with 3.3% relative enzyme activity); Mycobacterium tuberculosis [Savolainen 2005]
- D231A (mutant with 25.0% relative enzyme activity); Mycobacterium tuberculosis [Savolainen 2005]
- D28A (mutant with 24.2% relative enzyme activity); Mycobacterium tuberculosis [Savolainen 2005]
- D60A (mutant with 22.7% relative enzyme activity); Mycobacterium tuberculosis [Savolainen 2005]
- D78A (mutant with 44.0% relative enzyme activity); Mycobacterium tuberculosis [Savolainen 2005]
- E241A (mutant with 2.1% relative enzyme activity); Mycobacterium tuberculosis [Savolainen 2005]
- E306A (mutant with 23.1% relative enzyme activity); Mycobacterium tuberculosis [Savolainen 2005]
- E82A (mutant with 12.5% relative enzyme activity); Mycobacterium tuberculosis [Savolainen 2005]
- E90A (mutant with 67.0% relative enzyme activity); Mycobacterium tuberculosis [Savolainen 2005]
- E97A (mutant with 95.4% relative enzyme activity); Mycobacterium tuberculosis [Savolainen 2005]
- H126A (mutant with 4.5% relative enzyme activity); Mycobacterium tuberculosis [Savolainen 2005]
- H312A (mutant with 10.1% relative enzyme activity); Mycobacterium tuberculosis [Savolainen 2005]
- I56P (mutant with 28.8% relative enzyme activity); Mycobacterium tuberculosis [Savolainen 2005]
- K62A (mutant with 117.6% relative enzyme activity); Mycobacterium tuberculosis [Savolainen 2005]
- M111P (mutant with 5.2% relative enzyme activity); Mycobacterium tuberculosis [Savolainen 2005]
- R175A (mutant with 63.6% relative enzyme activity); Mycobacterium tuberculosis [Savolainen 2005]
- R38A (mutant with 20.9% relative enzyme activity); Mycobacterium tuberculosis [Savolainen 2005]
- R52A (mutant with 15.7% relative enzyme activity); Mycobacterium tuberculosis [Savolainen 2005]
- R54A (mutant with 37.4% relative enzyme activity); Mycobacterium tuberculosis [Savolainen 2005]
- R85A (mutant with 20.3% relative enzyme activity); Mycobacterium tuberculosis [Savolainen 2005]
- R91A (mutant with 19.9% relative enzyme activity, 9fold increase of Km compared with the wild type); Mycobacterium tuberculosis [Savolainen 2005]
- Y130A (mutant with 24.7% relative enzyme activity); Mycobacterium tuberculosis [Savolainen 2005]
- Y224A (mutant with 22.6% relative enzyme activity); Mycobacterium tuberculosis [Savolainen 2005]
- Y227A (mutant with 20.1% relative enzyme activity); Mycobacterium tuberculosis [Savolainen 2005]

Subunits:
- structure of the enzyme in complex with acetyl-CoA, acetoacetyl-CoA, (R,S)-ibuprofenoyl-CoA, (2S)-methylmyristoyl-CoA, or (2R)-methylmyristoyl-CoA, overview; Mycobacterium tuberculosis [Bhaumik 2007]
- dimer (2 * 39000, SDS-PAGE); Mycobacterium tuberculosis [Bhaumik 2003, Savolainen 2005]
- monomer; Rattus norvegicus [Schmitz 1995]
- monomer (1 * 44900, SDS-PAGE); Rattus norvegicus [Schmitz 1994]
- monomer (1 * 47100, SDS-PAGE); Homo sapiens [Schmitz 1995]

Molecular weight:
- 22200 Da (isoenzyme IB, calculated); Homo sapiens [Mubiru 2004]
- 28470 Da (isoenzyme IIAs, calculated); Homo sapiens [Mubiru 2004]
- 30790 Da (isoenzyme IIB, calculated); Homo sapiens [Mubiru 2004]
- 31650 Da (isoenzyme IIA, calculated); Homo sapiens [Mubiru 2004]
- 38970 Da (calculated for recombinant enzyme without six-His tag); Mycobacterium tuberculosis [Ouazia 2010]
- 39000 Da (2 * 39000, SDS-PAGE); Mycobacterium tuberculosis [Bhaumik 2003, Savolainen 2005]
- 39000 Da (SDS-PAGE); Mycobacterium sp. [Sakai 2004]
- 40850 Da (calculated for recombinant enzyme with six-His tag); Mycobacterium tuberculosis [Ouazia 2010]
- 42390 Da (isoenzyme IA, calculated); Homo sapiens [Mubiru 2004]
- 43830 Da (calculated from amino acid sequence); Homo sapiens [Mubiru 2005]
- 44700 Da (gel filtration); Rattus norvegicus [Schmitz 1994]
- 44900 Da (1 * 44900, SDS-PAGE); Rattus norvegicus [Schmitz 1994]
- 45000 Da (determined by SDS-PAGE); Homo sapiens [Darley 2009]
- 47100 Da (1 * 47100, SDS-PAGE); Homo sapiens [Schmitz 1995]
- 47150 Da (calculated fpor His-tagged protein); Homo sapiens [Darley 2009]
- 47700 Da (gel filtration); Homo sapiens [Schmitz 1995]
- 75000 Da (dynamic light-scattering measurement); Mycobacterium tuberculosis [Bhaumik 2003]
- 89000 Da (gel filtration); Mycobacterium tuberculosis [Savolainen 2005]

pH optimum:
- 6 (pristanoyl-CoA); Rattus norvegicus [Schmitz 1994]
- 7 (assay at); Rattus norvegicus [Carnell 2007]
- 7 (trihydroxycoprostanoyl-CoA); Rattus norvegicus [Schmitz 1994]
- 7.2 (assay at); Rattus norvegicus, Homo sapiens [Morgenroth 2011]
- 8; Homo sapiens [Schmitz 1995]
- 8 (assay at); Mycobacterium tuberculosis [Bhaumik 2007]

pH range:
- 6.5-9 (more than 80% of maximal activity between pH 6.5 and pH 9.0, inactive below pH 5); Homo sapiens [Schmitz 1995]

Temperature optimum:
- 35 °C (assay at); Rattus norvegicus, Homo sapiens [Morgenroth 2011]
- 37 °C (assay at); Rattus norvegicus, Mycobacterium tuberculosis, Homo sapiens [Carnell 2007, Bhaumik 2007, Carnell 2013]

pI:
- 10.31 (isoenzyme IB, calculated); Homo sapiens [Mubiru 2004]
- 6.07 (isoenzyme IA, calculated); Homo sapiens [Mubiru 2004]
- 7.01 (calculated); Homo sapiens [Mubiru 2005]
- 9.44 (isoenzyme IIB, calculated); Homo sapiens [Mubiru 2004]
- 9.62 (isoenzyme IIA, calculated); Homo sapiens [Mubiru 2004]
- 9.65 (isoenzyme IIAs, calculated); Homo sapiens [Mubiru 2004]

Thermal stability:
- 35-40 °C (slow loss of activity); Homo sapiens [Schmitz 1995]
- 50 °C (half-life: 15 min); Homo sapiens [Schmitz 1995]

Crystal structure:
- crystal structure at 1.8 A resolution; Mycobacterium tuberculosis [Savolainen 2005]
- hanging-drop vapour-diffusion method, the best crystals grow in 1.26 M ammonium phosphate, pH 7.0 using a protein concentration of 24 mg/ml; Mycobacterium tuberculosis [Bhaumik 2003]
- purified recombinant wild-type enzyme in complex with acetyl-CoA, acetoacetyl-CoA, (R,S)-ibuprofenoyl-CoA, (2S)-methylmyristoyl-CoA, or (2R)-methylmyristoyl-CoA, 22°C, hanging-drop vapor-diffusion method, with reservoir solution containing 1.52 M ammonium phosphate, 10 mM BaCl2 at pH 7.0 in 0.0066 ml drops containing a 1:1 v/v mixture of reservoir and protein solution, the latter containing 6 mg/ml in 10 mM potassium phosphate buffer, pH 8.8, X-ray diffraction structure determination and analysis at 1.6-2.3 A resolution; Mycobacterium tuberculosis [Bhaumik 2007]

Cloning:
- AMACR 1A, the major splice variant, is expressed as a His-tag protein in Escherichia coli cells; Homo sapiens [Darley 2009]
- expression in COS-7 cells; Homo sapiens [Mubiru 2005]
- expression in Escherichia coli; Rattus norvegicus, Homo sapiens, Mycobacterium sp., Mycobacterium tuberculosis [Schmitz 1997, Mubiru 2004, Sakai 2004, Savolainen 2005]
- genotyping, determination of five non-synonymous and two intronic AMACR polymorphisms, no associations between the genetic variants and prostate cancer, overview; Homo sapiens [Daugherty 2007]
- genotyping, determination of five single nucleotide polymorphisms tagging common haplotype variation within the coding and regulatory regions of AMACR, the risk of familial, but not sporadic, prostate cancer may be associated with germline variation in the AMACR gene, overview; Homo sapiens [Levin 2007]
- overexpression in Escherichia coli; Mycobacterium tuberculosis [Bhaumik 2007]
- the open reading frame encoding alpha-methylacyl-coenzyme A racemase from Mycobacterium tuberculosis is subcloned into a pET15b vector, and the enzyme is overexpressed in Escherichia coli cells; Mycobacterium tuberculosis [Ouazia 2010]

Purification:
- by using metal ion affinity chromatography; Mycobacterium tuberculosis [Ouazia 2010]
- purification by affinity chromatography; Homo sapiens [Darley 2009]

Application:
- analysis (fluorescent enzyme-linked aptamer assay for alpha-methylacyl-CoA racemase. The assay shows a dynamic range from 0.1 to 1000 nM of AMACR, a low detection limit of 0.44 nM (19.5 ng/ml), and high AMACR specificity); Homo sapiens [Yang 2014]
- diagnostics (AMACR is established as a valuable diagnostic marker for prostate cancer and has shown to be useful in the diagnosis of colorectal carcinoma); Homo sapiens [Halsey 2010]
- diagnostics (biomarker for cancer in prostate, breast, colon, renal and other cancer cells); Homo sapiens [Darley 2009]
- diagnostics (combined AMACR/p53 analysis to identify dysplasia in inflammatory bowel disease like ulcerative colitis and Crohns disease); Homo sapiens [Marx 2009]
- diagnostics (cytokeratin 5/6 and AMACR applied as double sequential immunostains for diagnostic assessment of problematic prostate specimens); Homo sapiens [Trpkov 2009]
- diagnostics (the elevated expression of the P504S gene and its enzyme product can serve as a molecular marker for prostate cancer); Homo sapiens [Kaic 2009]
- diagnostics (the enzyme can be used as a marker in the differential diagnosis of metanephric adenoma and as a molecular marker for prostate carcinoma); Homo sapiens [Olgac 2006]
- diagnostics (the enzyme is a biomarker overexpressed in prostate carcinomas and is associated with prostate cancer progression); Homo sapiens [Lin 2007]
- diagnostics (the enzyme is a marker for prostate and renal cancer); Homo sapiens [Molinie 2006]
- diagnostics (the enzyme is a sensitive and specific biomarker for the diagnosis of prostate cancer); Homo sapiens [Levin 2007]
- diagnostics (the enzyme is a tool in the diagnosis of morphologically difficult prostatic carcinoma and is used in combination with the basal cell markers p63 and 34betaE12, the enzyme might also be useful in diagnostics of extramammary Paget disease, EMPD); Homo sapiens [Mayes 2007]
- diagnostics (the enzyme is used to detect prostatic adenocarcinoma and high-grade intraepithelial neoplasia, and also as a marker for other neoplasms, including those of the genitourinary system, breast, upper and lower gastrointestinal tract and their precursor lesions); Homo sapiens [Annenkov 2012]
- diagnostics (the enzyme is useful for detection of malignancies including hepatocellular carcinoma); Homo sapiens [Guzman 2006]
- drug development (AMACR can be an attractive target for cytotoxic T-lymphocyte-based immunotherapy for cancer); Homo sapiens [Honma 2009]
- medicine (AMACR is a prognostic factor in prostate and colorectal cancer, AMACR expression is significantly associated with poor overall survival); Homo sapiens [Noske 2011]
- medicine (AMACR is expressed in prostate cancer cell lines but is absent in normal and non-tumour prostate epithelial cell lines. Presence of trifluoroibuprofen induces down-modulation of AMACR expression, suppression of the survival Akt/mTOR signalling pathway and down-modulation of cyclin D1 and survivin with G2/M arrest and apoptosis. Oral administration is associated with acute toxicity at doses >75 mg/Kg/day); Homo sapiens [Festuccia 2014]
- medicine (AMACR is used as a diagnostic biomarker for prostate cancer and is a standard biomarker for needle biopsy specimens with ambiguous lesions); Homo sapiens [Ouyang 2011]
- medicine (The expression of AMACR is an independent factor for the survival of patients with hepatocellular carcinoma. The median survival time is 17 months in the low expression group compared with 45 months in the high expression group); Homo sapiens [Xu 2014]
- medicine (alpha-methylacyl-coenzyme A racemase is a biomarker for prostate cancer and a putative target for the development of therapeutic agents directed against the disease, inhibition of enzyme activity may also act synergistically with androgen ablation therapy); Mycobacterium tuberculosis [Ouazia 2010]
- medicine (immunohistochemistry of cyclin-dependent kinase inhibitor 2A, AMACR, cyclin D1, and E-cadherin show no exclusive staining for nevi or melanomas. A significant overexpression of AMACR is found in malignant melanomas compared to benign nevi and is associated with an increased cyclin-dependent kinase inhibitor 2A staining); Homo sapiens [Abbas 2014]
- medicine (in patients with early Barrett's adenocarcinoma treated with surgery, 91% of cases with low-grade dysplasia show immunoreactivity for alpha-methylacyl-CoA racemase, and 96% of case with high-grade dysplasia and early Barrett's adenocarcinoma are positive for alpha-methylacyl-CoA racemase); Homo sapiens [Scheil-Bertram 2008]
- medicine (in patients with gastric intestinal-type adenocarcinoma and its precursors, staining for alpha-methylacyl-CoA racemase is uniformly negative in samples negative for dysplasia and indefinite for dysplasia. In the groups of high-grade dysplasia and invasive intestinal-type adenocarcinoma, 76% and 34% of samples are positive for alpha-methylacyl-CoA racemase, respectively. Expression of alpha-methylacyl-CoA racemase is not correlated with location, Helicobacter pylori infection, or intestinal metaplasia); Homo sapiens [Huang 2008]
- medicine (in patients with noninvasive bladder cancer, there is a significant positive correlation between alpha-methylacyl-CoA racemase expression and higher tumor grades according to both the the 1973 World Health Organization and the 1998 WHO/International Society of Urological Pathology system); Homo sapiens [Gunia 2008]
- medicine (prognostic indicator in upper urinary tract urothelial cancer); Homo sapiens [Langner 2006]
- medicine (reduction of AMACR activity is proposed as a treatment for prostate and other cancers); Homo sapiens [Woodman 2011]
- medicine (the activity of EC 5.1.99.4 may prove to be a valuable parameter for the prenatal diagnosis of general defects of peroxisome biogenesis such as Zellweger syndrome); Homo sapiens [Schmitz 1995]
- medicine (the enzyme potentially can be used as an intermediate endpoint in chemoprevention trials or as a risk stratification tool among patients with negative prostatic biopsies. increased enzyme expression might be a characteristic of high-risk normal tissue); Homo sapiens [Ananthanarayanan 2005]
- pharmacology (the enzyme is partially validated as a potential therapeutic target by siRNA knockdown of the AMACR gene, overview); Rattus norvegicus [Carnell 2007]

Names used:
- alpha-methyl CoA racemase; Homo sapiens [Molinie 2006]
- alpha-Methylacyl CoA racemase; Homo sapiens [Carswell 2006, Carnell 2013]
- alpha-methylacyl coenzyme A racemase; Homo sapiens, Mycobacterium tuberculosis [Mayes 2007, Santinelli 2007, Shilo 2007, Sung 2007, Lin 2007, Bhaumik 2007, Worschech 2009]
- alpha-methylacyl-CoA racemase; Homo sapiens, Rattus norvegicus [Guzman 2006, Shi 2007, Carnell 2007, Olgac 2006, Lee 2006, Daugherty 2007, Levin 2007, Trpkov 2009, Kaic 2009, Marx 2009, Halsey 2010, Honma 2009, Ouyang 2011, Noske 2011]
- alpha-methylacyl-CoA racemase 1A; Homo sapiens [Darley 2009, Sattar 2010, Woodman 2011]
- alpha-methylacyl-coenzyme A racemase; Homo sapiens, Mycobacterium tuberculosis [Lisovsky 2006, Ouazia 2010, Annenkov 2012]
- AMACR; Homo sapiens, Mycobacterium tuberculosis, Rattus norvegicus [Kumar-Sinha 2004, Mubiru 2004, Savolainen 2005, Ananthanarayanan 2005, Mubiru 2005, Mayes 2007, Santinelli 2007, Guzman 2006, Shi 2007, Shilo 2007, Carswell 2006, Lisovsky 2006, Molinie 2006, Sung 2007, Lin 2007, Carnell 2007, Olgac 2006, Lee 2006, Daugherty 2007, Levin 2007, Trpkov 2009, Ouazia 2010, Worschech 2009, Kaic 2009, Marx 2009]
- AMACR; further papers [Halsey 2010, Honma 2009, Darley 2009, Sattar 2010, Ouyang 2011, Noske 2011, Morgenroth 2011, Carnell 2013, Sekine 2011, Annenkov 2012, Festuccia 2014]
- AMACR 1A; Homo sapiens [Woodman 2011, Yevglevskis 2015]
- AMACR IA; Homo sapiens [Morgenroth 2011]
- amacr/P504S; Homo sapiens [Langner 2006]
- ibuprofenoyl-CoA epimerase; Homo sapiens [Woodman 2011]
- MCR; Mycobacterium sp., Mycobacterium tuberculosis [Sakai 2004, Bhaumik 2007, Pal 2018]
- P504S; Homo sapiens [Guzman 2006, Shi 2007, Carswell 2006, Sung 2007, Lee 2006, Marx 2009, Halsey 2010, Darley 2009, Sattar 2010, Woodman 2011, Ouyang 2011, Noske 2011, Yevglevskis 2015]

References:
[Schmitz 1994] Schmitz, W.; Fingerhut, R.; Conzelmann, E. Purification and properties of an alpha-methylacyl-CoA racemase from rat liver (1994), Eur. J. Biochem., 222, 313-323.
[Schmitz 1995] Schmitz, W.; Albers, C.; Fingerhut, R.; Conzelmann, E. Purification and characterization of an alpha-methylacyl-CoA racemase from human liver (1995), Eur. J. Biochem., 231, 815-822.
[Schmitz 1997] Schmitz, W.; Helander, H.M.; Hiltunen, J.K.; Conzelmann, E. Molecular cloning of cDNA species for rat and mouse liver alpha-methylacyl-CoA racemase (1997), Biochem. J., 326, 883-889.
[Van Veldhoven 1997] Van Veldhoven, P.P.; Croes, K.; Casteels, M.; Mannaerts, G.P. 2-Methylacyl racemase: a coupled assay based on the use of pristanoyl-CoA oxidase/peroxidase and reinvestigation of its subcellular distribution in rat and human liver (1997), Biochim. Biophys. Acta, 1347, 62-68.
[Bhaumik 2003] Bhaumik, P.; Kursula, P.; Ratas, V.; Conzelmann, E.; Hiltunen, J.K.; Schmitz, W.; Wierenga, R.K. Crystallization and preliminary X-ray diffraction studies of an alpha-methylacyl-CoA racemase from Mycobacterium tuberculosis (2003), Acta Crystallogr. Sect. D, 59, 353-355.
[Kumar-Sinha 2004] Kumar-Sinha, C.; Shah, R.B.; Laxman, B.; Tomlins, S.A.; Harwood, J.; Schmitz, W.; Conzelmann, E.; Sanda, M.G.; Wei, J.T.; Rubin, M.A.; Chinnaiyan, A.M. Elevated alpha-methylacyl-CoA racemase enzymatic activity in prostate cancer (2004), Am. J. Pathol., 164, 787-793.
[Mubiru 2004] Mubiru, J.N.; Shen-Ong, G.L.; Valente, A.J.; Troyer, D.A. Alternative spliced variants of the alpha-methylacyl-CoA racemase gene and their expression in prostate cancer (2004), Gene, 327, 89-98.
[Sakai 2004] Sakai, Y.; Takahashi, H.; Wakasa, Y.; Kotani, T.; Yurimoto, H.; Miyachi, N.; Van Veldhoven, P.P.; Kato, N. Role of alpha-methylacyl coenzyme A racemase in the degradation of methyl-branched alkanes by Mycobacterium sp. strain P101 (2004), J. Bacteriol., 186, 7214-7220.
[Savolainen 2005] Savolainen, K.; Bhaumik, P.; Schmitz, W.; Kotti, T.J.; Conzelmann, E.; Wierenga, R.K.; Hiltunen, J.K. alpha-Methylacyl-CoA racemase from Mycobacterium tuberculosis. Mutational and structural characterization of the active site and the fold (2005), J. Biol. Chem., 280, 12611-12620.
[Ananthanarayanan 2005] Ananthanarayanan, V.; Deaton, R.J.; Yang, X.J.; Pins, M.R.; Gann, P.H. Alpha-methylacyl-CoA racemase (AMACR) expression in normal prostatic glands and high-grade prostatic intraepithelial neoplasia (HGPIN): association with diagnosis of prostate cancer (2005), Prostate, 63, 341-346.
[Mubiru 2005] Mubiru, J.N.; Valente, A.J.; Troyer, D.A. A variant of the alpha-methyl-acyl-CoA racemase gene created by a deletion in exon 5 and its expression in prostate cancer (2005), Prostate, 65, 117-123.
[Langner 2006] Langner, C.; Rupar, G. Alpha-methylacyl-CoA racemase (AMACR/P504S) protein expression in urothelial carcinoma of the upper urinary tract correlates with tumour progression (2006), Virchows Arch., 448, 325-330.
[Mayes 2007] Mayes, D.C.; Patterson, J.W.; Ramnani, D.M.; Mills, S.E. alpha-Methylacyl coenzyme A racemase is immunoreactive in extramammary Paget disease (2007), Am. J. Clin. Pathol., 127, 567-571.
[Santinelli 2007] Santinelli, A.; Mazzucchelli, R.; Barbisan, F.; Lopez-Beltran, A.; Cheng, L.; Scarpelli, M.; Montironi, R. alpha-Methylacyl coenzyme A racemase, Ki-67, and topoisomerase IIalpha in cystoprostatectomies with incidental prostate cancer (2007), Am. J. Clin. Pathol., 128, 657-666.
[Guzman 2006] Guzman, G.; Wu, S.J.; Kajdacsy-Balla, A.; Cotler, S.J. alpha-Methylacyl-CoA racemase (AMACR/P504S) can distinguish hepatocellular carcinoma and dysplastic hepatocytes from benign nondysplastic hepatocytes (2006), Appl. Immunohistochem. Mol. Morphol., 14, 411-416.
[Shi 2007] Shi, X.; Gong, E.; Wu, X. alpha-Methylacyl-CoA racemase/P504S overexpression in colorectal carcinoma is correlated with tumor differentiation (2007), Appl. Immunohistochem. Mol. Morphol., 15, 175-180.
[Shilo 2007] Shilo, K.; Dracheva, T.; Mani, H.; Fukuoka, J.; Sesterhenn, I.A.; Chu, W.S.; Shih, J.H.; Jen, J.; Travis, W.D.; Franks, T.J. Alpha-methylacyl CoA racemase in pulmonary adenocarcinoma, squamous cell carcinoma, and neuroendocrine tumors: expression and survival analysis (2007), Arch. Pathol. Lab. Med., 131, 1555-1560.
[Carswell 2006] Carswell, B.M.; Woda, B.A.; Wang, X.; Li, C.; Dresser, K.; Jiang, Z. Detection of prostate cancer by alpha-methylacyl CoA racemase (P504S) in needle biopsy specimens previously reported as negative for malignancy (2006), Histopathology, 48, 668-673.
[Lisovsky 2006] Lisovsky, M.; Falkowski, O.; Bhuiya, T. Expression of alpha-methylacyl-coenzyme A racemase in dysplastic Barretts epithelium (2006), Hum. Pathol., 37, 1601-1606.
[Molinie 2006] Molinie, V.; Balaton, A.; Rotman, S.; Mansouri, D.; De Pinieux, I.; Homsi, T.; Guillou, L. alpha-Methyl CoA racemase expression in renal cell carcinomas (2006), Hum. Pathol., 37, 698-703.
[Sung 2007] Sung, M.T.; Jiang, Z.; Montironi, R.; MacLennan, G.T.; Mazzucchelli, R.; Cheng, L. alpha-Methylacyl-CoA racemase (P504S)/34betaE12/p63 triple cocktail stain in prostatic adenocarcinoma after hormonal therapy (2007), Hum. Pathol., 38, 332-341.
[Lin 2007] Lin, A.; Weiser, M.R.; Klimstra, D.S.; Paty, P.B.; Tang, L.H.; Al-Ahmadie, H.; Hoo Park, S.; Guillem, J.G.; Temple, L.; Wong, W.D.; Gerald, W.L.; Shia, J. Differential expression of alpha-methylacyl-coenzyme A racemase in colorectal carcinoma bears clinical and pathologic significance (2007), Hum. Pathol., 38, 850-856.
[Carnell 2007] Carnell, A.J.; Hale, I.; Denis, S.; Wanders, R.J.; Isaacs, W.B.; Wilson, B.A.; Ferdinandusse, S. Design, synthesis, and in vitro testing of alpha-methylacyl-CoA racemase inhibitors (2007), J. Med. Chem., 50, 2700-2707.
[Bhaumik 2007] Bhaumik, P.; Schmitz, W.; Hassinen, A.; Hiltunen, J.K.; Conzelmann, E.; Wierenga, R.K. The catalysis of the 1,1-proton transfer by alpha-methyl-acyl-CoA racemase is coupled to a movement of the fatty acyl moiety over a hydrophobic, methionine-rich surface (2007), J. Mol. Biol., 367, 1145-1161.
[Olgac 2006] Olgac, S.; Hutchinson, B.; Tickoo, S.K.; Reuter, V.E. alpha-Methylacyl-CoA racemase as a marker in the differential diagnosis of metanephric adenoma (2006), Mod. Pathol., 19, 218-224.
[Lee 2006] Lee, W.A. alpha-Methylacyl-CoA-racemase expression in adenocarcinoma, dysplasia and non-neoplastic epithelium of the stomach (2006), Oncology, 71, 246-250.
[Daugherty 2007] Daugherty, S.E.; Shugart, Y.Y.; Platz, E.A.; Fallin, M.D.; Isaacs, W.B.; Pfeiffer, R.M.; Welch, R.; Huang, W.Y.; Reding, D.; Hayes, R.B. Polymorphic variants in alpha-methylacyl-CoA racemase and prostate cancer (2007), Prostate, 67, 1487-1497.
[Levin 2007] Levin, A.M.; Zuhlke, K.A.; Ray, A.M.; Cooney, K.A.; Douglas, J.A. Sequence variation in alpha-methylacyl-CoA racemase and risk of early-onset and familial prostate cancer (2007), Prostate, 67, 1507-1513.
[Huang 2008] Huang, W.; Zhao, J.; Li, L.; Huang, Y.; Yang, X.; Wang, J.; Zhang, T. a-Methylacyl coenzyme A racemase is highly expressed in the intestinal-type adenocarcinoma and high-grade dysplasia lesions of the stomach (2008), Histol. Histopathol., 23, 1315-1320.
[Scheil-Bertram 2008] Scheil-Bertram, S.; Lorenz, D.; Ell, C.; Sheremet, E.; Fisseler-Eckhoff, A. Expression of alpha-methylacyl coenzyme A racemase in the dysplasia carcinoma sequence associated with Barretts esophagus (2008), Mod. Pathol., 21, 961-967.
[Gunia 2008] Gunia, S.; May, M.; Scholmann, K.; Stoerkel, S.; Hoschke, B.; Koch, S.; Dietel, M.; Kristiansen, G. Expression of alpha-methylacyl-CoA racemase correlates with histopathologic grading in noninvasive bladder cancer (2008), Virchows Arch., 453, 165-170.
[Trpkov 2009] Trpkov, K.; Bartczak-McKay, J.; Yilmaz, A. Usefulness of cytokeratin 5/6 and AMACR applied as double sequential immunostains for diagnostic assessment of problematic prostate specimens (2009), Am. J. Clin. Pathol., 132; 211-20, 307.
[Ouazia 2010] Ouazia, D.; Bearne, S.L. A continuous assay for alpha-methylacyl-coenzyme A racemase using circular dichroism (2010), Anal. Biochem., 398, 45-51.
[Worschech 2009] Worschech, A.; Meirelles, L.; Billis, A. Expression of alpha-methylacyl coenzyme a racemase in partial and complete focal atrophy on prostate needle biopsies (2009), Anal. Quant. Cytol. Histol., 31, 424-431.
[Kaic 2009] Kaic, G.; Tomasovic-Loncaric, C. alpha-methylacyl-CoA racemase (AMACR) in fine-needle aspiration specimens of prostate lesions (2009), Diagn. Cytopathol., 37, 803-808.
[Marx 2009] Marx, A.; Wandrey, T.; Simon, P.; Wewer, A.; Grob, T.; Reichelt, U.; Minner, S.; Simon, R.; Spehlmann, M.; Tigges, W.; Soehendra, N.; Seitz, U.; Seewald, S.; Izbicki, J.; Yekebas, E.; Kaifi, J.; Mirlacher, M.; Terracciano, L.; Fleischmann, A.; Raedler, A. Combined alpha-methylacyl coenzyme A racemase/p53 analysis to identify dysplasia in inflammatory bowel disease (2009), Hum. Pathol., 40, 166-173.
[Halsey 2010] Halsey, M.A.; Calder, K.B.; Mathew, R.; Schlauder, S.; Morgan, M.B. Expression of alpha-methylacyl-CoA racemase (P504S) in sebaceous neoplasms (2010), J. Cutan. Pathol., 37, 446-451.
[Honma 2009] Honma, I.; Torigoe, T.; Hirohashi, Y.; Kitamura, H.; Sato, E.; Masumori, N.; Tamura, Y.; Tsukamoto, T.; Sato, N. Aberrant expression and potency as a cancer immunotherapy target of alpha-methylacyl-coenzyme A racemase in prostate cancer (2009), J. Transl. Med., 7, 103.
[Darley 2009] Darley, D.J.; Butler, D.S.; Prideaux, S.J.; Thornton, T.W.; Wilson, A.D.; Woodman, T.J.; Threadgill, M.D.; Lloyd, M.D. Synthesis and use of isotope-labelled substrates for a mechanistic study on human alpha-methylacyl-CoA racemase 1A (AMACR; P504S) (2009), Org. Biomol. Chem., 7, 543-552.
[Sattar 2010] Sattar, F.A.; Darley, D.J.; Politano, F.; Woodman, T.J.; Threadgill, M.D.; Lloyd, M.D. Unexpected stereoselective exchange of straight-chain fatty acyl-CoA alpha-protons by human alpha-methylacyl-CoA racemase 1A (P504S) (2010), Chem. Commun. (Camb. ), 46, 3348-3350.
[Woodman 2011] Woodman, T.J.; Wood, P.J.; Thompson, A.S.; Hutchings, T.J.; Steel, G.R.; Jiao, P.; Threadgill, M.D.; Lloyd, M.D. Chiral inversion of 2-arylpropionyl-CoA esters by human alpha-methylacyl-CoA racemase 1A (P504S)-a potential mechanism for the anti-cancer effects of ibuprofen (2011), Chem. Commun. (Camb. ), 47, 7332-7334.
[Ouyang 2011] Ouyang, B.; Leung, Y.K.; Wang, V.; Chung, E.; Levin, L.; Bracken, B.; Cheng, L.; Ho, S.M. alpha-Methylacyl-CoA racemase spliced variants and their expression in normal and malignant prostate tissues (2011), Urology, 77, 2491-2497.
[Noske 2011] Noske, A.; Zimmermann, A.K.; Caduff, R.; Varga, Z.; Fink, D.; Moch, H.; Kristiansen, G. Alpha-methylacyl-CoA racemase (AMACR) expression in epithelial ovarian cancer (2011), Virchows Arch., 459, 91-97.
[Morgenroth 2011] Morgenroth, A.; Urusova, E.A.; Dinger, C.; Al-Momani, E.; Kull, T.; Glatting, G.; Frauendorf, H.; Jahn, O.; Mottaghy, F.M.; Reske, S.N.; Zlatopolskiy, B.D. New molecular markers for prostate tumor imaging: a study on 2-methylene substituted fatty acids as new AMACR inhibitors (2011), Chemistry, 17, 10144-10150.
[Carnell 2013] Carnell, A.; Kirk, R.; Smith, M.; Mckenna, S.; Lian, L.; Gibson, R. Inhibition of human alpha-methylacyl CoA racemase (AMACR): A target for prostate cancer (2013), ChemMedChem, 8, 1643-1647.
[Sekine 2011] Sekine, S.; Ogawa, R.; Ojima, H.; Kanai, Y. Overexpression of alpha-methylacyl-CoA racemase is associated with CTNNB1 mutations in hepatocellular carcinomas (2011), Histopathology, 58, 712-719.
[Annenkov 2012] Annenkov, A.; Nishikura, K.; Domori, K.; Ajioka, Y. Alpha-methylacyl-coenzyme A racemase expression in neuroendocrine neoplasms of the stomach (2012), Virchows Arch., 461, 169-175.
[Festuccia 2014] Festuccia, C.; Gravina, G.L.; Mancini, A.; Muzi, P.; Cesare, E.D.; Kirk, R.; Smith, M.; Hughes, S.; Gibson, R.; Lian, L.Y.; Ricevuto, E.; Carnell, A.J. Trifluoroibuprofen inhibits alpha-methylacyl coenzyme A racemase (AMACR/P504S), reduces cancer cell proliferation and inhibits in vivo tumor growth in aggressive prostate cancer models (2014), Anticancer Agents Med. Chem., 14, 1031-1041 .
[Pal 2018] Pal, M.; Easton, N.; Yaphe, H.; Bearne, S. Potent dialkyl substrate-product analogue inhibitors and inactivators of alpha-methylacyl-coenzyme A racemase from Mycobacterium tuberculosis by rational design (2018), Bioorg. Chem., 77, 640-650 .
[Yang 2014] Yang, D.K.; Chen, L.C.; Lee, M.Y.; Hsu, C.H.; Chen, C.S. Selection of aptamers for fluorescent detection of alpha-methylacyl-CoA racemase by single-bead SELEX (2014), Biosens. Bioelectron., 62, 106-112 .
[Xu 2014] Xu, B.; Cai, Z.; Zeng, Y.; Chen, L.; Du, X.; Huang, A.; Liu, X.; Liu, J. alpha-Methylacyl-CoA racemase (AMACR) serves as a prognostic biomarker for the early recurrence/metastasis of HCC (2014), J. Clin. Pathol., 67, 974-979 .
[Yevglevskis 2015] Yevglevskis, M.; Lee, G.; Sun, J.; Zhou, S.; Sun, X.; Kociok-Koehn, G.; James, T.; Woodman, T.; Lloyd, M. A study on the AMACR catalysed elimination reaction and its application to inhibitor testing (2015), Org. Biomol. Chem., 14, 612-622 .
[Abbas 2014] Abbas, M.; Ploch, E.M.; Wehling, J.; Schipper, E.; Janciauskiene, S.; Kreipe, H.H.; Jonigk, D. alpha-Methylacyl-coenzyme A racemase (AMACR, p504s) is a marker to distinguish malignant melanomas from dysplastic nevi and melanocytic nevi (2014), Tumour Biol., 35, 12015-12020 .